Cefepime
KEGG drug group DG00586

[Class]
* Antibacterial
* DG01710  beta-Lactam antibiotic
* DG01714  Cephalosporin skeleton group
* DG01488  Cephem
* DG01777  Fourth-generation cephalosporin
* DG01804  Oxyimino beta-lactam

[Members]
* D02376  Cefepime (USAN/INN)
* D01157  Cefepime hydrochloride (USP); Cefepime dihydrochloride hydrate (JP19)  <JP/US>

[Comment]
* ATC code: J01DE01
